# vesicle associated membrane protein 2 (Vesicle-associated membrane protein 2, VAMP2, UniProt P63027)

Organism: Homo sapiens

## Function
Involved in the targeting and/or fusion of transport vesicles to their target membrane.

## Regulation
Calcium activates (+) vesicle associated membrane protein 2
vesicle associated membrane protein 2 activates (+) Insulin
Calcium/calmodulin-dependent protein kinase type II subunit alpha activates (+) vesicle associated membrane protein 2
Protein kinase C alpha type activates (+) vesicle associated membrane protein 2
Protein kinase C activates (+) vesicle associated membrane protein 2
Rap guanine nucleotide exchange factor 3 activates (+) vesicle associated membrane protein 2
Ras-related protein Rab-3A activates (+) vesicle associated membrane protein 2